A drug

Properties:
Formula: C20H22O3
Exact mass: 310.1569
Mol weight: 310.3869

Efficacy:
Antihyperlipidemic

Class:
Hypolipidemic agent
DG01946  Hypolipidemic agent
DG01733  PPAR alpha agonist
DG01547  Fibrate

This drug is Nafenopin (USAN/INN).
KEGG drug D05102

Classification:
Drug groups > Hypolipidemic agent > DG01946  Hypolipidemic agent > DG01733  PPAR alpha agonist > DG01547  Fibrate

Comment:
Fibrates
Same as: C11371

Cross-references:
CAS: 3771-19-5
PubChem: 47206827
ChEBI: 7449 77649
LigandBox: D05102
NIKKAJI: J8.248A
